# Xanthine-8-carboxylate
KEGG compound C03314

## Properties
- Formula: C6H4N4O4
- Exact mass: 196.0233
- Mol weight: 196.12

## Reactions
- Tetrahydroxypteridine <=> Xanthine-8-carboxylate (R04154, EC 5.5.1.3)

## Cross-references
- PubChem: 6167
- NIKKAJI: J2.741.545H
